A biochemical reaction

Equation
P1,P4-Bis(5'-guanosyl) tetraphosphate + H2O <=> GTP + GMP

Compounds
* H2O (C00001, H2O)
* GTP (C00044, C10H16N5O14P3)
* GMP (C00144, C10H14N5O8P)
* P1,P4-Bis(5'-guanosyl) tetraphosphate (C01261, C20H28N10O21P4)

Substrate-product pairs
* GTP / P1,P4-Bis(5'-guanosyl) tetraphosphate (RC00002)
* GMP / P1,P4-Bis(5'-guanosyl) tetraphosphate (RC00002)

Pathways
* Purine metabolism (map00230)
* Metabolic pathways (map01100)

Name of this reaction: P1,P4-bis(5'-guanosyl)-tetraphosphate guanylylhydrolase
KEGG reaction R01232

Enzymes
* bis(5'-nucleosyl)-tetraphosphatase (asymmetrical) (EC 3.6.1.17)

Orthologs
* bis(5'-nucleosidyl)-tetraphosphatase (NUDT2, K01518): human NUDT2
* bis(5'-nucleosidyl)-tetraphosphatase (NUDT25, NUDX25, K26955): Arabidopsis NUDX25

Cross-references
* RHEA: 22487
